Reaction: Reduced acceptor (MNXM1102419) + a 2-oxo acid = a (2R)-2-hydroxycarboxylate (MNXM729443) + Acceptor (MNXM8975)
Not balanced or not checked.

The same reaction in each source database:
- KEGG: (R)-2-Hydroxyacid + Acceptor <=> 2-Oxo acid + Reduced acceptor

Names: (2R)-hydroxy-carboxylate:acceptor oxidoreductase; 2-oxo-acid reductase
EC numbers: 1.1.99.30 (2-oxo-acid reductase)
Source identifiers: KEGG R07155
MetaNetX MNXR110854
